Signalling dynamics, cell decisions, and homeostatic control in health and disease
Signalling dynamics, cell decisions, and homeostatic control in health and disease. Pablo Oriol Valls, et al. Curr Opin Cell Biol. 2022 Apr;75:None-None. PMC9097822, F1

Cell signalling. a)Diagrammatic representation of signal reception, transduction, and response, exemplified by ERBB receptor tyrosine kinases and MAPK signalling. Ligand binding triggers receptor dimerisation at the plasma membrane, leading to their cytoplasmic domain phosphorylation and the recruitment of signalling complexes (not shown). ERBB activation then facilitates the exchange of GDP for GTP in small GTPases (e.g. RAS proteins), inducing the recruitment of effector kinases. Here, we depict one of the several pathways that amplify and relay the initiating signal to the nucleus, the MAPK pathway (RAF→MEK→ERK). In the nucleus, ERK phosphorylates ELK leading to transcription of target genes, biological response, and termination of the originating signal.b)Diagrammatic representation of ERBB ligand reception. ERBB1 (also known as EGFR) binds the epidermal growth factor (EGF), transforming growth factor alpha (TGFA), amphiregulin (AREG), heparin-binding EGF-like growth factor (HBEGF), betacellulin (BTC), epigen (EPGN) and epiregulin (EREG). ERBB2 has no ligand but can heterodimerise with other ERBB receptors. ERBB3 has very low kinase activity on its own but forms active dimers upon binding to neuregulins (NRG1/2). ERBB4 binds to several ligands of ERBB1/3, and NRG3/4.c)Once a molecular event (ligand binding) is transduced to a biochemical signal (RTK phosphorylation), a network of networks (here we depict MAPK, PI3K, and hippo pathways) further process the biochemical signal in space and time to trigger the most appropriate biological response.d)Signalling dynamics favour the activation of specific transcriptional programs depending on the stability of target transcripts and proteins. For example, ELK induce the transcription of FOS that is rapidly degraded. However, if ERK activation is sustained, ERK phosphorylate also FOS, leading to proliferation through Cyclin D1 (CCDN1) expression [].

Possible Homo sapiens genes, matched automatically to the figure's text: TGFA, EPGN, AREG, EGF, BTC, HBEGF, EREG, NRG1, NRG2, NRG3, NRG4, FOS, CCND1
